Regulon: CadR-PbrR regulon
Species: Oceanicola granulosus HTCC2516
Database: RegPrecise 3
Biological process: Lead resistance; Cadmium resistance
Effector: Lead ion, (Pb2+); Cadmium, ion (Cd2+)
Regulator family: MerR
Regulator locus tag: OG2516_17810, OG2516_01501
Regulog: CadR-PbrR - Rhodobacterales
Regulator type: Transcription factor
Regulation mode: activator
Size: 1 genes in 1 operons
Method: comparative genomics reconstruction; positions are relative to the first gene's start codon

Regulated operons:
- cadA. Site: AACCTACAGTCGGTAGAGGTC at -63 (score 5.1). Genes: cadA (OG2516_17805): Lead, cadmium, zinc and mercury transporting ATPase (EC 3.6.3.3).
